Drug: Tulobuterol (JP19/INN)
KEGG drug D02151
Also called: Atenos (TN); Hokunalin (TN)

Properties
- Formula: C12H18ClNO
- Exact mass: 227.1077
- Mol weight: 227.73

Efficacy
- Bronchodilator, beta2-Adrenergic receptor agonist

Targets
- ADRB2

Pathways of the targets
- Calcium signaling pathway (hsa04020)
- cAMP signaling pathway (hsa04024)
- Neuroactive ligand-receptor interaction (hsa04080)

Interactions
- Drug interaction

Class
- Cardiovascular agent
- DG01456  Adrenergic receptor agonist
- DG01455  beta-Adrenergic receptor agonist
- DG01452  beta2-Adrenergic receptor agonist

Classification
- Anatomical Therapeutic Chemical (ATC) classification > R RESPIRATORY SYSTEM > R03 DRUGS FOR OBSTRUCTIVE AIRWAY DISEASES > R03A ADRENERGICS, INHALANTS > R03AC Selective beta-2-adrenoreceptor agonists > R03AC11 Tulobuterol
- Anatomical Therapeutic Chemical (ATC) classification > R RESPIRATORY SYSTEM > R03 DRUGS FOR OBSTRUCTIVE AIRWAY DISEASES > R03C ADRENERGICS FOR SYSTEMIC USE > R03CC Selective beta-2-adrenoreceptor agonists > R03CC11 Tulobuterol
- Therapeutic category of drugs in Japan > 2  Agents affecting individual organs > 22  Respiratory organ agents > 225  Bronchodilators > 2259  Others
- Drug groups > Cardiovascular agent > DG01456  Adrenergic receptor agonist > DG01455  beta-Adrenergic receptor agonist > DG01452  beta2-Adrenergic receptor agonist > DG01050  Tulobuterol
- Target-based classification of drugs > G Protein-coupled receptors > Rhodopsin family > Adrenaline > ADRB2
- Drugs listed in the Japanese Pharmacopoeia > Chemicals

Comment
- Phenethylamine derivative
- Therapeutic category: 2259
- ATC code: R03AC11 R03CC11
- Chemical structure group: DG01050
- Product (DG01050): D02151<JP> D01362<JP>

Cross-references
- CAS: 41570-61-0
- PubChem: 7849212
- LigandBox: D02151
- J-GLOBAL: J16.872F
